(R)-pantothenate biosynthesis in Sphingopyxis alaskensis (strain DSM 13593 / LMG 18877 / RB2256) (Sphingomonas alaskensis)

Class: Cofactor biosynthesis

Sub-pathway: (R)-pantoate from 3-methyl-2-oxobutanoate
Step 1 of 2: 3-methyl-2-oxobutanoate hydroxymethyltransferase, gene panB (Sala_2206), UniProt Q1GR07, EC 2.1.2.11
  (6R)-5,10-methylene-5,6,7,8-tetrahydrofolate + 3-methyl-2-oxobutanoate + H2O = 2-dehydropantoate + (6S)-5,6,7,8-tetrahydrofolate [RHEA:11824]
  Cofactors: Mg(2+)
  Location: Cytoplasm
  Function: Catalyzes the reversible reaction in which hydroxymethyl group from 5,10-methylenetetrahydrofolate is transferred onto alpha-ketoisovalerate to form ketopantoate.
  Evidence for the pathway: by sequence model

Sub-pathway: (R)-pantothenate from (R)-pantoate and beta-alanine
Step 1 of 1: Pantothenate synthetase, gene panC (Sala_3003), UniProt Q1GNR4, EC 6.3.2.1
  (R)-pantoate + beta-alanine + ATP = (R)-pantothenate + AMP + diphosphate + H(+) [RHEA:10912]
  Location: Cytoplasm
  Function: Catalyzes the condensation of pantoate with beta-alanine in an ATP-dependent reaction via a pantoyl-adenylate intermediate.
  Evidence for the pathway: by sequence model
